Regulon: Bphy_4252 regulon
Organism: Burkholderia sp. 383
Source: RegPrecise 3
Regulator type: Transcription factor
Size: 5 genes in 2 operons
Method: comparative genomics reconstruction; positions are relative to the first gene's start codon
Biological process: Lactate utilization; Glycolate utilization
Regulator family: GntR/Others
Regulator locus tag: Bcep18194_B3021
Regulog: Bphy_4252 - Burkholderia

Regulated operons:
Operon Bphy_4252
  Sites: ATTTTGCATGCAAAAT at -153 (score 6); ACTTTGCATGCAAGAT at -7 (score 5.2)
  Bphy_4252 (Bcep18194_B3021): Transcriptional regulator associated with tricarboxylic transport, GntR family
Operon sgaA-Bphy_4254-bglu_2g14140-dld2
  Sites: ATCTTGCATGCAAAGT at -192 (score 5.2); ATTTTGCATGCAAAAT at -46 (score 6)
  sgaA (Bcep18194_B3022): Serine--glyoxylate aminotransferase (EC 2.6.1.45)
  Bphy_4254 (Bcep18194_B3023): Permeases of the major facilitator superfamily
  bglu_2g14140 (Bcep18194_B3024): 2-keto-4-pentenoate hydratase (EC 4.2.1.-)/fumarylacetoacetate (FAA) hydrolase
  dld2 (Bcep18194_B3025): D-lactate dehydrogenase, alternative
